Pathway: anthocyanin biosynthesis
Organism: Solanum melongena (Eggplant) (Aubergine)

Class: Pigment biosynthesis

Member: Flavonoid 3',5'-hydroxylase, gene CYP75A2, UniProt P37120, EC 1.14.14.81
  a 3',5'-unsubstituted flavanone + 2 reduced [NADPH--hemoprotein reductase] + 2 O2 => a 3',5'-dihydroxyflavanone + 2 oxidized [NADPH--hemoprotein reductase] + 2 H2O + 2 H(+) [RHEA:55448]
  a 3',5'-unsubstituted flavanone + reduced [NADPH--hemoprotein reductase] + O2 => a 3'-hydroxy,5'-unsubstituted flavanone + oxidized [NADPH--hemoprotein reductase] + H2O + H(+) [RHEA:10592]
  a 3'-hydroxy,5'-unsubstituted flavanone + reduced [NADPH--hemoprotein reductase] + O2 => a 3',5'-dihydroxyflavanone + oxidized [NADPH--hemoprotein reductase] + H2O + H(+) [RHEA:18797]
  (2S)-naringenin + 2 reduced [NADPH--hemoprotein reductase] + 2 O2 => (2S)-dihydrotricetin + 2 oxidized [NADPH--hemoprotein reductase] + 2 H2O + 2 H(+) [RHEA:61104]
  (2S)-naringenin + reduced [NADPH--hemoprotein reductase] + O2 => (S)-eriodictyol + oxidized [NADPH--hemoprotein reductase] + H2O + H(+) [RHEA:61096]
  (S)-eriodictyol + reduced [NADPH--hemoprotein reductase] + O2 => (2S)-dihydrotricetin + oxidized [NADPH--hemoprotein reductase] + H2O + H(+) [RHEA:61100]
  apigenin + reduced [NADPH--hemoprotein reductase] + O2 => luteolin + oxidized [NADPH--hemoprotein reductase] + H2O + H(+) [RHEA:79895]
  luteolin + reduced [NADPH--hemoprotein reductase] + O2 => tricetin + oxidized [NADPH--hemoprotein reductase] + H2O + H(+) [RHEA:86495]
  (2R,3R)-dihydrokaempferol + 2 reduced [NADPH--hemoprotein reductase] + 2 O2 => (2R,3R)-dihydromyricetin + 2 oxidized [NADPH--hemoprotein reductase] + 2 H2O + 2 H(+) [RHEA:61108]
  (2R,3R)-dihydrokaempferol + reduced [NADPH--hemoprotein reductase] + O2 => (2R,3R)-dihydroquercetin + oxidized [NADPH--hemoprotein reductase] + H2O + H(+) [RHEA:61112]
  (2R,3R)-dihydroquercetin + reduced [NADPH--hemoprotein reductase] + O2 => (2R,3R)-dihydromyricetin + oxidized [NADPH--hemoprotein reductase] + H2O + H(+) [RHEA:61116]
  kaempferol + 2 reduced [NADPH--hemoprotein reductase] + 2 O2 => myricetin + 2 oxidized [NADPH--hemoprotein reductase] + 2 H2O + 2 H(+) [RHEA:61120]
  kaempferol + reduced [NADPH--hemoprotein reductase] + O2 => quercetin + oxidized [NADPH--hemoprotein reductase] + H2O + H(+) [RHEA:61124]
  quercetin + reduced [NADPH--hemoprotein reductase] + O2 => myricetin + oxidized [NADPH--hemoprotein reductase] + H2O + H(+) [RHEA:61128]
  Cofactors: heme
Member: Anthocyanidin 3-O-glucosyltransferase, gene GT, UniProt Q43641, EC 2.4.1.115
  an anthocyanidin + UDP-alpha-D-glucose + H(+) = an anthocyanidin 3-O-beta-D-glucoside + UDP [RHEA:20093]
  Function: In the presence of other necessary color factors, this glycosylation reaction allows the accumulation of anthocyanin pigments.
